Organism: Homo sapiens
Source: DisGeNet, disease

Members (2):
- CCDC88A, ZNHIT3

Category: PEHO-Like Syndrome